Caption: Proposed biosynthetic pathway of xenoacremones in X. sinensis ML-31.
Paper: Tricarbocyclic core formation of tyrosine-decahydrofluorenes implies a three-enzyme cascade with XenF-mediated sigmatropic rearrangement as a prerequisite. Zhiguo Liu, et al. Acta Pharm Sin B. 2021 Nov;11(11):3655-3664. PMC8642415, F4
Pathway figure: Tricarbocyclic core formation of tyrosine-decahydrofluorenes implies a three-enzyme cascade with XenF-mediated sigmatropic rearrangement as a prerequisite
